Overlap between the tyrosine kinase pathway, Wnt/Beta-catenin, and prostaglandin inflammation pathways
Overcoming the Challenges of Phytochemicals in Triple Negative Breast Cancer Therapy: The Path Forward. Mohammed Alaouna, et al. Plants (Basel). 2023 Jun;12(12). PMC10301029, F2

Overlap between the tyrosine kinase pathway, Wnt/β-catenin, and prostaglandin inflammation pathways. The first point of overlap is the Cox protein, which is activated through receptor tyrosine kinase signaling, then the resulting prostaglandins, which activate the EP4 transmembrane receptor, which in turn can activate the AKT pathway leading to the transactivation of the PPARδ transcription factor. The expression of PPARδ is activated by the Wnt signaling pathway. This transcription factor promotes survival by inhibiting apoptosis

Possible Homo sapiens genes, matched automatically to the figure's text: FGF2, MT-CO2, TCF7, CTNNB1
